Dichlororibofuranosylbenzimidazole
Homo sapiens, Comparative Toxicogenomics Database, MeSH D004004

Dichlororibofuranosylbenzimidazole results in decreased expression of protein:
- ABL1 (PMID 15039284)

Dichlororibofuranosylbenzimidazole results in increased expression of protein:
- BCL2L1 (PMID 9326359)

Dichlororibofuranosylbenzimidazole analog affects the localization of protein:
- FBL (PMID 10942594)

Dichlororibofuranosylbenzimidazole results in decreased phosphorylation of protein:
- POLR2A (PMID 15039284)

Dichlororibofuranosylbenzimidazole affects the expression of protein:
- SLC38A2 (PMID 15581851)

Dichlororibofuranosylbenzimidazole results in increased phosphorylation of protein:
- TP53 (PMID 24102143)

Interactions in context:
- Dichlororibofuranosylbenzimidazole inhibits the reaction [mangiferin results in increased expression of ABCB1 protein] (PMID 20513373)
- Dichlororibofuranosylbenzimidazole inhibits the reaction [sodium arsenite results in increased expression of ABCB1 protein] (PMID 16121039)
- Bortezomib promotes the reaction [Dichlororibofuranosylbenzimidazole results in decreased expression of ABL1 protein] (PMID 15039284)
- Dexamethasone inhibits the reaction [Dichlororibofuranosylbenzimidazole results in increased expression of BCL2L1 protein] (PMID 9326359)
- Dichlororibofuranosylbenzimidazole inhibits the reaction [romidepsin results in increased expression of CDKN1A protein] (PMID 15014036)
- Dichlororibofuranosylbenzimidazole inhibits the reaction [Methoxsalen results in increased expression of CES2 mRNA] (PMID 17003103)
- Dichlororibofuranosylbenzimidazole inhibits the reaction [Rifampin results in increased expression of CES2 mRNA] (PMID 17003103)
- Dichlororibofuranosylbenzimidazole inhibits the reaction [sodium arsenite results in decreased expression of CFTR protein] (PMID 16121039)
- Dichlororibofuranosylbenzimidazole inhibits the reaction [Methoxsalen results in increased expression of CYP3A4 mRNA] (PMID 17003103)
- Dichlororibofuranosylbenzimidazole inhibits the reaction [Rifampin results in increased expression of CYP3A4 mRNA] (PMID 17003103)
- Dichlororibofuranosylbenzimidazole inhibits the reaction [TNF protein results in increased expression of HIF1A protein] (PMID 12479793)
- [Dichlororibofuranosylbenzimidazole co-treated with Bortezomib] results in increased cleavage of PARP1 protein (PMID 15039284)
- Bortezomib promotes the reaction [Dichlororibofuranosylbenzimidazole results in decreased phosphorylation of POLR2A protein] (PMID 15039284)
- sodium arsenite inhibits the reaction [Dichlororibofuranosylbenzimidazole results in decreased phosphorylation of POLR2A protein] (PMID 8126066)
- Dichlororibofuranosylbenzimidazole inhibits the reaction [Fluorouracil results in increased expression of TYMS protein] (PMID 23056627)

Effects on cell and tissue processes:
- Dexamethasone inhibits the reaction [Dichlororibofuranosylbenzimidazole results in increased apoptotic DNA fragmentation], in Stomach, Cell Line, Tumor (PMID 9326359)
- Dichlororibofuranosylbenzimidazole results in increased apoptotic DNA fragmentation, in Stomach, Cell Line, Tumor (PMID 9326359)
- Dexamethasone inhibits the reaction [Dichlororibofuranosylbenzimidazole results in increased apoptotic process], in Stomach, Cell Line, Tumor (PMID 9326359)
- Dichlororibofuranosylbenzimidazole promotes the reaction [Bortezomib results in increased apoptotic process], in K562 Cells (PMID 15039284)
- Dichlororibofuranosylbenzimidazole promotes the reaction [romidepsin results in increased apoptotic process], in Epithelium, Cell Line, Tumor (PMID 15014036)
- Dichlororibofuranosylbenzimidazole results in increased apoptotic process, in Stomach, Cell Line, Tumor (PMID 9326359)
